The Water Permeable Channels in Frog Auditory Papillar Hair Cells (APHC-C) Family (TC 9.C.12)

Transporter Classification Database family. Class 9: Incompletely Characterized Transport Systems; subclass 9.C: Functionally characterized transporters lacking identified sequences.

When amphibian papillar hair cell (APHCs) of the leopard frog, Rana pipiens, are osmotically challenged, they exhibit a characteristically asymmetric (rectifying) response: small decreases (5%, or less) in the extracellular solution's osmolarity do not significantly affect the cells' volume; larger decreases produce a relatively slow volume increase in APHCs, while exposure to a hyperosmotic medium leads to rapid shrinking of these cells.

Furthermore, the rate of volume change appears to be a function of the rate of extracellular osmotic change. These characteristics make the application of methods devised for the estimation of the osmotic permeability coefficient (P(f)) for semipermeable membranes - i.e., those with significant permeability only to water - to APHC membrane rather futile. Farahbakhsh et al. (2010) have, therefore, devised a method that takes both the permeability to solutes as well as the kinetics of the osmolarity change into consideration, in order to obtain estimates of P(f) that are to a large degree independent of these factors. Using the new method, they estimated the P(f) of APHCs' plasma membrane to be in the 10-2-cm/s range, and thus significantly larger than those reported for lipid bilayers. APHC's membrane P(f) appeared to be cell-size independent and insensitive to extracellular mercury. These results suggest that APHCs express water-permeable channels in their plasma membrane. Furthermore, asymmetric and rate dependent shape changes produced by osmolarity changes in APHCs imply the presence of significant permeability to solutes. The significance of transmembrane solute transport and water channel expression in amphibian auditory hair cells is discussed (Farahbakhsh et al., 2010).

The probable transport reaction is: water (in) ⇌ water (out)